Organism: Homo sapiens
Source: CollecTRI2
Regulator class: transcription cofactor
Content: signed links from curated resources and from text mining of abstracts (ExTRI2); counts in brackets are statements of an increase or a decrease

Activated targets (91):
- PCDH10 (protocadherin 10): ExTRI2; PMID 34017382
- FGFR1 (fibroblast growth factor receptor 1): ExTRI2 (2 up, 0 down); PMID 37993879
- EZH2 (enhancer of zeste 2 polycomb repressive complex 2 subunit): ExTRI2 (4 up, 1 down); PMID 32522890, 31273190, 34437823, 35751755
- LIG4 (DNA ligase 4): ExTRI2; PMID 36610987, 31801573
- NUMBL (NUMB like endocytic adaptor protein): ExTRI2; PMID 35599603
- PINK1 (PTEN induced kinase 1): ExTRI2; PMID 27794540
- CRY2 (cryptochrome circadian regulator 2): ExTRI2 (3 up, 0 down); PMID 37434265
- MAP3K1 (mitogen-activated protein kinase kinase kinase 1): ExTRI2; PMID 34404765
- HSPA8 (heat shock protein family A (Hsp70) member 8): ExTRI2; PMID 38168440
- CSDE1 (cold shock domain containing E1): ExTRI2; PMID 32808651
- ZNFX1 (zinc finger NFX1-type containing 1): ExTRI2; PMID 37984605
- CAT (catalase): ExTRI2; PMID 28710685
- CDK2 (cyclin dependent kinase 2): ExTRI2; PMID 31551335
- EDA2R (ectodysplasin A2 receptor): ExTRI2; PMID 36263181
- DCTN6 (dynactin subunit 6): ExTRI2 (3 up, 0 down); PMID 30345776, 31837005, 21169411
- GRIA1 (glutamate ionotropic receptor AMPA type subunit 1): ExTRI2 (3 up, 0 down); PMID 25968143, 29774215
- IGF2 (insulin like growth factor 2): ExTRI2 (2 up, 0 down); PMID 28637688
- ATF3 (activating transcription factor 3): ExTRI2 (2 up, 0 down); PMID 37918704
- PRKAA1 (protein kinase AMP-activated catalytic subunit alpha 1): ExTRI2; PMID 24659339
- DDIT3 (DNA damage inducible transcript 3): ExTRI2, TRRUST (3 up, 0 down); PMID 11162437, 34792704, 15688424, 26865464, 35186752
- KAZN (kazrin, periplakin interacting protein): ExTRI2; PMID 33618612
- DHX30 (DExH-box helicase 30): ExTRI2; PMID 36163369
- ZNF609 (zinc finger protein 609): ExTRI2 (2 up, 0 down); PMID 33459380
- XIAP (X-linked inhibitor of apoptosis): ExTRI2 (2 up, 0 down); PMID 31624242
- PARP1 (poly(ADP-ribose) polymerase 1): ExTRI2; PMID 37804508
- RB1CC1 (RB1 inducible coiled-coil 1): ExTRI2 (2 up, 0 down); PMID 33354770
- CXCL8 (C-X-C motif chemokine ligand 8): ExTRI2 (2 up, 0 down); PMID 18850010, 15688424
- BRCA1 (BRCA1 DNA repair associated): ExTRI2; PMID 31801573
- YAP1 (Yes1 associated transcriptional regulator): ExTRI2; PMID 30898787
- TPI1 (triosephosphate isomerase 1): ExTRI2; PMID 3208178
- TLR4 (toll like receptor 4): ExTRI2 (5 up, 0 down); PMID 35553305, 31220774, 36224753
- TP53 (tumor protein p53): ExTRI2 (5 up, 0 down); PMID 24410728, 36035281, 24659339, 17828283
- ANO1 (anoctamin 1): ExTRI2; PMID 26135531
- GLB1 (galactosidase beta 1): ExTRI2; PMID 9371619
- ATG12 (autophagy related 12): ExTRI2; PMID 33354770
- PGP (phosphoglycolate phosphatase): ExTRI2; PMID 27158936
- FAS (Fas cell surface death receptor): ExTRI2; PMID 24410728
- SYNGAP1 (synaptic Ras GTPase activating protein 1): ExTRI2 (2 up, 0 down); PMID 28954225, 29774215, 36261283
- SOD2 (superoxide dismutase 2): ExTRI2 (4 up, 0 down); PMID 23834335
- CCL2 (C-C motif chemokine ligand 2): ExTRI2 (2 up, 0 down); PMID 35775484
- PAX3 (paired box 3): ExTRI2; PMID 33896391
- GLI1 (GLI family zinc finger 1): ExTRI2 (4 up, 0 down); PMID 35051534, 33067422
- SERPINE1 (serpin family E member 1): ExTRI2 (2 up, 0 down); PMID 22995304, 37614985
- DROSHA (drosha ribonuclease III): ExTRI2; PMID 23232809
- RHOBTB3 (Rho related BTB domain containing 3): ExTRI2; PMID 34416910
- CASP1 (caspase 1): ExTRI2; PMID 35396503
- CTSK (cathepsin K): ExTRI2; PMID 24257758
- ATL1 (atlastin GTPase 1): ExTRI2 (2 up, 0 down); PMID 38007473
- TCF4 (transcription factor 4): ExTRI2; PMID 36697118
- DDX17 (DEAD-box helicase 17): ExTRI2 (2 up, 0 down); PMID 34061233
- FOXM1 (forkhead box M1): ExTRI2 (2 up, 0 down); PMID 33313387, 31925650
- RAD23B (RAD23 nucleotide excision repair protein B): ExTRI2; PMID 31801573
- HMGB1 (high mobility group box 1): ExTRI2; PMID 37864411
- CD24 (CD24 molecule): ExTRI2 (3 up, 0 down); PMID 21536545
- IGF1R (insulin like growth factor 1 receptor): ExTRI2; PMID 32570949
- LDHB (lactate dehydrogenase B): ExTRI2 (2 up, 0 down); PMID 32484203
- SIRT1 (sirtuin 1): ExTRI2; PMID 38012555
- GLI2 (GLI family zinc finger 2): ExTRI2; PMID 33067422
- TRIM14 (tripartite motif containing 14): ExTRI2; PMID 35962353
- RAB41 (RAB41, member RAS oncogene family): ExTRI2; PMID 35237504
- TARDBP (TAR DNA binding protein): ExTRI2; PMID 21829392, 25792239
- PPARGC1A (PPARG coactivator 1 alpha): ExTRI2; PMID 27818323
- WWP1 (WW domain containing E3 ubiquitin protein ligase 1): ExTRI2; PMID 37597669
- SMURF1 (SMAD specific E3 ubiquitin protein ligase 1): ExTRI2; PMID 31148243
- HECTD1 (HECT domain E3 ubiquitin protein ligase 1): ExTRI2; PMID 36326248
- NCAPH (non-SMC condensin I complex subunit H): ExTRI2; PMID 36642844
- BECN1 (beclin 1): ExTRI2; PMID 35073911
- IVNS1ABP (influenza virus NS1A binding protein): ExTRI2; PMID 17141617, 18989236, 16317045
- IL15 (interleukin 15): ExTRI2; PMID 17318811
- NFE2L2 (NFE2 like bZIP transcription factor 2): ExTRI2; PMID 36517760
- CENPN (centromere protein N): ExTRI2 (2 up, 0 down); PMID 35809496
- AR (androgen receptor): ExTRI2, TRRUST (3 up, 0 down); PMID 21909421, 31736422
- SOD1 (superoxide dismutase 1): ExTRI2 (3 up, 0 down); PMID 28710685, 26926802
- AQP4 (aquaporin 4): ExTRI2; PMID 36551947
- GRIA2 (glutamate ionotropic receptor AMPA type subunit 2): ExTRI2; PMID 29430619, 31092554
- FOXL1 (forkhead box L1): ExTRI2; PMID 21536545
- SOCS1 (suppressor of cytokine signaling 1): ExTRI2 (3 up, 0 down); PMID 37751673
- CXCL10 (C-X-C motif chemokine ligand 10): ExTRI2; PMID 24410728
- NCDN (neurochondrin): ExTRI2; PMID 35151370
- LCN2 (lipocalin 2): ExTRI2; PMID 23431168
- ATG16L1 (autophagy related 16 like 1): ExTRI2 (2 up, 0 down); PMID 33354770
- GEM (GTP binding protein overexpressed in skeletal muscle): ExTRI2; PMID 23022481
- GSK3B (glycogen synthase kinase 3 beta): ExTRI2; PMID 27418313
- IL23A (interleukin 23 subunit alpha): ExTRI2; PMID 18698352
- AKT1 (AKT serine/threonine kinase 1): ExTRI2 (2 up, 0 down); PMID 32187401, 29866190
- PPARG (peroxisome proliferator activated receptor gamma): ExTRI2 (2 up, 0 down); PMID 33738142, 17468515, 18596980
- TMPO (thymopoietin): ExTRI2; PMID 35760875
- IL6 (interleukin 6): ExTRI2 (2 up, 0 down); PMID 15688424
- HDAC6 (histone deacetylase 6): ExTRI2; PMID 20720006
- COX4I1 (cytochrome c oxidase subunit 4I1): ExTRI2; PMID 28161363
- ACP5 (acid phosphatase 5, tartrate resistant): ExTRI2; PMID 24257758

Repressed targets (47):
- ABL1 (ABL proto-oncogene 1, non-receptor tyrosine kinase): ExTRI2 (1 up, 2 down); PMID 17486070
- TAF15 (TATA-box binding protein associated factor 15): ExTRI2; PMID 27739513, 9795213, 30150451
- SIRT3 (sirtuin 3): ExTRI2 (1 up, 1 down); PMID 37073806, 36991356
- PER2 (period circadian regulator 2): ExTRI2 (1 up, 1 down); PMID 30338063
- ABHD11 (abhydrolase domain containing 11): ExTRI2 (0 up, 3 down); PMID 38146687
- KDR (kinase insert domain receptor): ExTRI2 (0 up, 2 down); PMID 24410728, 24659339
- GRM1 (glutamate metabotropic receptor 1): ExTRI2 (1 up, 2 down); PMID 34528696
- IL24 (interleukin 24): ExTRI2 (0 up, 2 down); PMID 28192118, 37614985
- POU5F1 (POU class 5 homeobox 1): ExTRI2 (0 up, 2 down); PMID 34165717, 33128015
- RBFOX2 (RNA binding fox-1 homolog 2): ExTRI2 (0 up, 2 down); PMID 29986386
- NBR1 (NBR1 autophagy cargo receptor): ExTRI2; PMID 27551461
- PRMT1 (protein arginine methyltransferase 1): ExTRI2; PMID 31519807, 30354839
- CASP3 (caspase 3): ExTRI2; PMID 34792704
- AFF4 (ALF transcription elongation factor 4): ExTRI2; PMID 31238957
- FOSB (FosB proto-oncogene, AP-1 transcription factor subunit): ExTRI2; PMID 31262712
- MAPT (microtubule associated protein tau): ExTRI2 (0 up, 2 down); PMID 22710833, 23974990, 23925123, 29774215, 36441047
- APP (amyloid beta precursor protein): ExTRI2 (1 up, 1 down); PMID 32999351, 36551947
- ELAVL4 (ELAV like RNA binding protein 4): ExTRI2; PMID 34471224, 28988989
- BCL2 (BCL2 apoptosis regulator): ExTRI2; PMID 36969440
- FUT2 (fucosyltransferase 2 (H blood group)): ExTRI2; PMID 15809881
- RAC1 (Rac family small GTPase 1): ExTRI2; PMID 28196303
- AIF1 (allograft inflammatory factor 1): ExTRI2; PMID 31867846
- NEDD9 (neural precursor cell expressed, developmentally down-regulated 9): ExTRI2; PMID 24659339
- GPX4 (glutathione peroxidase 4): ExTRI2 (2 up, 1 down); PMID 36035281
- PDGFRB (platelet derived growth factor receptor beta): ExTRI2; PMID 24659339
- IL17A (interleukin 17A): ExTRI2; PMID 24042119
- FGFR2 (fibroblast growth factor receptor 2): ExTRI2; PMID 22713872
- VEGFA (vascular endothelial growth factor A): ExTRI2 (1 up, 1 down); PMID 24410728, 36811957
- MDM2 (MDM2 proto-oncogene): ExTRI2, TRRUST (0 up, 4 down); PMID 17234782, 17828283
- MAT1A (methionine adenosyltransferase 1A): ExTRI2; PMID 29844127
- FGF8 (fibroblast growth factor 8): ExTRI2; PMID 22713872
- RHOA (ras homolog family member A): ExTRI2; PMID 28196303
- SMO (smoothened, frizzled class receptor): ExTRI2 (1 up, 1 down); PMID 33446260, 33931452
- MECP2 (methyl-CpG binding protein 2): ExTRI2; PMID 26251528
- MTOR (mechanistic target of rapamycin kinase): ExTRI2; PMID 24659339
- CCND1 (cyclin D1): ExTRI2 (0 up, 9 down); PMID 21169411, 32165496, 18509338, 31837005, 30345776, 26816614, 30848493, 25810899 and 1 more
- CAMK2N2 (calcium/calmodulin dependent protein kinase II inhibitor 2): ExTRI2 (0 up, 2 down); PMID 23545117
- NUP62 (nucleoporin 62): ExTRI2 (1 up, 1 down); PMID 36517760, 27551461
- SCAF11 (SR-related CTD associated factor 11): ExTRI2; PMID 18698352
- CDK6 (cyclin dependent kinase 6): ExTRI2 (0 up, 3 down); PMID 30345776, 21169411
- PTEN (phosphatase and tensin homolog): ExTRI2 (1 up, 2 down); PMID 32924982, 36702823, 34437823, 35751755
- CSF3R (colony stimulating factor 3 receptor): ExTRI2; PMID 9687511
- PRMT5 (protein arginine methyltransferase 5): ExTRI2; PMID 31519807
- RBMS3 (RNA binding motif single stranded interacting protein 3): ExTRI2; PMID 23389473, 28988989
- EWSR1 (EWS RNA binding protein 1): ExTRI2; PMID 23974990, 27739513
- PTK2 (protein tyrosine kinase 2): ExTRI2; PMID 24659339
- MIR486-1 (microRNA 486-1): ExTRI2 (0 up, 4 down); PMID 22995304, 34792704

Targets with no sign in the literature, given a positive sign by the database's default rules (59):
- NPEPPS (aminopeptidase puromycin sensitive): ExTRI2; PMID 21909421
- E2F7 (E2F transcription factor 7): ExTRI2; PMID 35586206
- CEBPA (CCAAT enhancer binding protein alpha): ExTRI2; PMID 18596980
- FMR1 (fragile X messenger ribonucleoprotein 1): ExTRI2; PMID 22829983
- GPR149 (G protein-coupled receptor 149): ExTRI2; PMID 37461717
- ABLIM1 (actin binding LIM protein 1): ExTRI2; PMID 23974990
- MAP1B (microtubule associated protein 1B): ExTRI2; PMID 36702823
- SFPQ (splicing factor proline and glutamine rich): ExTRI2; PMID 31368485
- NUFIP2 (nuclear FMR1 interacting protein 2): ExTRI2; PMID 34471224
- MIR495 (microRNA 495): ExTRI2; PMID 29430619
- GOLPH3 (golgi phosphoprotein 3): ExTRI2; PMID 15680430
- MX1 (MX dynamin like GTPase 1): ExTRI2; PMID 37586842
- SUZ12 (SUZ12 polycomb repressive complex 2 subunit): ExTRI2; PMID 37967992
- TNPO1 (transportin 1): ExTRI2; PMID 21847626
- GRN (granulin precursor): ExTRI2; PMID 28358904
- TRIB2 (tribbles pseudokinase 2): ExTRI2; PMID 37920668
- NTNG1 (netrin G1): ExTRI2; PMID 23974990
- COIL (coilin): ExTRI2; PMID 38218884
- NTRK3 (neurotrophic receptor tyrosine kinase 3): ExTRI2; PMID 36064132
- ZNF404 (zinc finger protein 404): ExTRI2; PMID 37461717
- ASAP1 (ArfGAP with SH3 domain, ankyrin repeat and PH domain 1): ExTRI2; PMID 32678235
- POLDIP3 (DNA polymerase delta interacting protein 3): ExTRI2; PMID 26514432
- LBX2 (ladybird homeobox 2): ExTRI2; PMID 31673844
- XRCC1 (X-ray repair cross complementing 1): ExTRI2; PMID 37756636
- CSF1R (colony stimulating factor 1 receptor): ExTRI2; PMID 18453593
- ERBB3 (erb-b2 receptor tyrosine kinase 3): ExTRI2; PMID 26595521
- NEAT1 (nuclear paraspeckle assembly transcript 1): ExTRI2; PMID 24334610, 30642400
- CAMK2A (calcium/calmodulin dependent protein kinase II alpha): ExTRI2; PMID 22829983
- MIR409 (microRNA 409): ExTRI2; PMID 29430619
- CD44 (CD44 molecule (IN blood group)): ExTRI2; PMID 10779324
- SIRT6 (sirtuin 6): ExTRI2; PMID 30587342
- NFIB (nuclear factor I B): ExTRI2; PMID 33714984
- HOTAIRM1 (HOXA transcript antisense RNA, myeloid-specific 1): ExTRI2; PMID 32661334
- CAPRIN1 (cell cycle associated protein 1): ExTRI2; PMID 37484309
- VCP (valosin containing protein): ExTRI2; PMID 32678235
- GRB10 (growth factor receptor bound protein 10): ExTRI2; PMID 32792505
- ELAVL3 (ELAV like RNA binding protein 3): ExTRI2; PMID 26514432
- MITF (melanocyte inducing transcription factor): ExTRI2; PMID 24257758
- FN1 (fibronectin 1): ExTRI2; PMID 24213580, 21805478
- RBM25 (RNA binding motif protein 25): ExTRI2; PMID 31039132
- AP2B1 (adaptor related protein complex 2 subunit beta 1): ExTRI2; PMID 36702823
- PRG4 (proteoglycan 4): ExTRI2; PMID 28192118, 15201968
- SULT4A1 (sulfotransferase family 4A member 1): ExTRI2; PMID 26514432
- PTX3 (pentraxin 3): ExTRI2; PMID 24213580, 21805478
- RET (ret proto-oncogene): ExTRI2; PMID 26595521
- KLK3 (kallikrein related peptidase 3): TRRUST; PMID 21909421
- DLG4 (discs large MAGUK scaffold protein 4): ExTRI2; PMID 32118033
- SNRNP70 (small nuclear ribonucleoprotein U1 subunit 70): ExTRI2; PMID 32915994
- BDNF (brain derived neurotrophic factor): ExTRI2; PMID 24509083
- BRAF (B-Raf proto-oncogene, serine/threonine kinase): ExTRI2; PMID 23974990
- STX1A (syntaxin 1A): ExTRI2; PMID 23925123
- AFDN (afadin, adherens junction formation factor): ExTRI2; PMID 35073911
- NRCAM (neuronal cell adhesion molecule): ExTRI2; PMID 23974990
- SCN8A (sodium voltage-gated channel alpha subunit 8): ExTRI2; PMID 23925123
- DICER1 (dicer 1, ribonuclease III): ExTRI2; PMID 26514432
- TNIK (TRAF2 and NCK interacting kinase): ExTRI2; PMID 26514432
- IL3RA (interleukin 3 receptor subunit alpha): ExTRI2; PMID 31850234
- MAP4K1 (mitogen-activated protein kinase kinase kinase kinase 1): ExTRI2; PMID 31591939
- MIR375 (microRNA 375): ExTRI2; PMID 28988989

Regulator: FUS (FUS DNA/RNA binding protein)
